Reaction catalysed:
- (5Z,8Z,11Z,14Z,17Z)-eicosapentaenoate = (5Z,7E,9E,14Z,17Z)-icosapentaenoate
Rhea reactions: (5Z,8Z,11Z,14Z,17Z)-eicosapentaenoate = (5Z,7E,9E,14Z,17Z)-icosapentaenoate (RHEA:14889)
Cofactors recorded on its proteins: an oxidized flavin (1)

Swiss-Prot proteins (1 in 1 organisms):
- Ptilota filicina (Red alga): Q8W257

This is EC 5.3.3.13, polyenoic fatty acid isomerase.
Other names: eicosapentaenoate cis-Delta(5,8,11,14,17)-eicosapentaenoate cis-Delta(5)-trans-Delta(7,9)-cis-Delta(14,17) isomerase; PFI
Class: Isomerases (EC 5.-.-.-) > Intramolecular oxidoreductases (EC 5.3.-.-) > Transposing C=C bonds (EC 5.3.3.-)
Comments:
- The enzyme from the red alga Ptilota filicina catalyzes the isomerization of skip dienes (methylene-interrupted double bonds) in a broad range of fatty acids and fatty-acid analogs, such as arachidonate and gamma-linolenate, to yield a conjugated triene.
